Pklr (MGI:MGI:97604)
GO-CAM causal activity model. Organism: Mus musculus.

Annotated activities:
- Pklr acts causally upstream of or within response to other organism [mutant phenotype: PMID 14595440]
- Pklr has pyruvate kinase activity; occurs in liver [direct assay: PMID 7295297]
- Pklr has pyruvate kinase activity; occurs in plasma [direct assay: PMID 7295297]
- Pklr has pyruvate kinase activity; occurs in blood [direct assay: PMID 15155459]
Other statements:
- Pklr (located in cytoplasm (part of erythrocyte)) [direct assay: PMID 18698006]
- Pklr (located in plasma membrane (part of erythrocyte)) [direct assay: PMID 18698006]